E3 ubiquitin ligase: Sce (Sex combs extra)
Species: Drosophila melanogaster
Database: UbiBrowser, known E3 ligase substrates
Description: E3 family: RING

Substrates (1):
- His2Av (Histone H2A variant): PMID 22199232
